Reaction: 13(1)-Oxo-magnesium-protoporphyrin IX 13-monomethyl ester <-> 2 H+ + Divinylprotochlorophyllide (SABIO-RK)